SynGO synapse annotation of Kalrn
Organism: Rattus norvegicus
Type: Gene Ontology causal activity model
Rationale: Background: Authors show that kalirin protein locates to the dendritic spine to control actin dynamics. In a previous publication (PMID:10692441) the authors show that KALRN is enriched in the PSD fraction. Fig 2: "CaMKII interacts with and phosphorylates kalirin-7" "CaMKII coimmunoprecipitated with kalirin-7 and PSD-95 from rat forebrain homogenates (Figure 2A), suggesting that these proteins participate in the same multiprotein complex" Fig 3: Confocal microscopy of cortical pyramidal neurons show strong localisation of kalirin-7 at the tips of spines indicating specific localisation at the PSD. Fig 4: Competition with C-terminal Kalirin 7 peptide (competitor of interaction with PSD95) prevents Kalirin accumulation at dendritic spines. Experimental description: - Dissociated culture: "Medium and high density cortical neuron cultures were prepared from Sprague-Dawley rat E18 embryos as described previously (Xie et al., 2005)." - Overexpressed KALRN is of rat species (traced back to PMID:10692441): "Rat cerebral cortex cDNA was generated by reverse transcription of poly(A)+ mRNA with an oligo-(dT)15 primer (Promega). A 900-bp PCR product was generated by amplification with a Kalirin-8 sense primer (nt 4071-4092) and an antisense primer 5'-GGTCTAGACGGCTAACCCGGTCAGCT-3' (rat nt 4978-4960)-basedHomo sapiens EST T74341, which included an XbaI site (underlined). The PCR product was subcloned and sequenced. A cDNA encoding full-length Kalirin-7 was constructed by replacing the 3'-end of Kalirin-8 (with the P-CIP10a 5'-end (2)) with the 3'-end of Kalirin-7"
Gene products: Kalrn

Annotated activities:
1. activity of Kalrn [cell-based assay, confocal microscopy, direct assay, immunodetection assay, over expression analysis, patch-clamp recording: PMID 18031682]
   occurs in: postsynaptic density (part of glutamatergic synapse (part of cerebral cortex)) [PMID 18031682]